Reduced, Prostaglandins, ovary leads to Decrease, Ovulation
Key event relationship 685, AOP-Wiki
Upstream event: Reduced, Prostaglandins, ovary
Downstream event: Decrease, Ovulation

Part of:
- Cyclooxygenase inhibition leading to reproductive dysfunction (AOP 63)